Pathway figure: FOXF2 acts as a crucial molecule in tumours and embryonic development
Paper: FOXF2 acts as a crucial molecule in tumours and embryonic development. Weihan He, et al. Cell Death Dis. 2020 Jun;11(6):424. PMC7275069, F3
Possible Homo sapiens genes, matched automatically to the figure's text: EYA1, PAX3, PDGFRB, FOXF2, TRAF6, TRAK1, SLCO2B1, PTCH1, TNFRSF19, SHOX2, FGF18, SHH, FGF3, PDGFRA, BMP4, WNT5A, FOXF1, PDGFA

Caption: a FOXF2 can upregulate the levels of Gpr124, P-Smad 2/3, Pdgfrβ, ABCB1, SLCO2B1, and TNFRSF19 during the development of blood vessels in the brain, which maintains the integrity of the BBB. b FOXF2 could induce the expression of some lung-specific genes to ensure lung function, i.e. SPA, SPB, and SPC. c FOXF2 modestly stimulates the expression of fgf3 and dlx2b, which prevent defects in tooth buds. d FOXF2 decreases the levels of Foxf1, Pdgfα, Pdgfrα, myocardin, and Wnt5a while stimulating Bmp4 expression, thus preventing excessive proliferation and metastasis of the gastrointestinal epithelium. e Hh and Gli tentatively stimulate FOXF2 expression in tongue development. f The Hh signal could indirectly stimulate FOXF2 expression, avoiding the occurrence of a cleft lip. g The Shh-FOXF2-Fgf18-Shh circuit controls the development of palate. At the same time, the levels of Ptch1 and Shox2 were attenuated in FOXF2 knockout mice. FOXF2 could indirectly stimulate Tgfβr3 expression and inhibit a Smad-independent TGF pathway namely, Traf6/Trak1/P38. h Activation of the TGF-β signalling pathway causes downregulation of FOXF2, which results in a cleft palate. FOXF2 tentatively stimulates Eya1 and Pax3 expression in developing cochlea. Protein names contain all uppercase letters for humans (e.g., ABCB1); all lowercase letters for zebrafish (e.g., fgf3); only the first letter capitalized for mice (e.g., Ptch1). ABCB1, ATP binding cassette subfamily B member 1; SLCO2B1, solute carrier organic anion transporter family member 2B1; TNFRSF19, TNF receptor superfamily member 19, dlx2b, distal-less homeobox 2b; Shox2, short stature homeobox 2; Ptch1, patched 1; and Pax3, paired box 3.
